Citric acid = cis-Aconitic acid + H2O ( Citrate cycle )

Organism: Homo sapiens
Source: INOH (Pathway Commons 12) MI0022080

Steps:

Step 1: Lyase process
Inputs: Citric acid
Outputs: H2O + cis-Aconitic acid
Reversible.
Location: cell
Catalysed by: ACO2 | ACO1
Follows, from another pathway: Citric acid = cis-Aconitic acid + H2O ( Citrate cycle )

Genes (2): ACO1, ACO2